Organism: Escherichia coli K-12
Assembly: Heterotetramer

Components:
1. sbcD (Nuclease SbcCD subunit D, UniProt P0AG76), 2 copies
2. sbcC (Nuclease SbcCD subunit C, UniProt P13458), 2 copies

PDB structures: 6s6v
EMDB maps: EMD-10107, EMD-10116, EMD-10114, EMD-10115
Evidence: physical interaction evidence used in manual assertion (ECO:0000353); emdb:EMD-10107
References: PMID 26442508, PMID 31492634

Complex: sbcCD DNA exo/endonuclease complex
Complex Portal accession: CPX-4021
Also called: MRE11-RAD50 complex; SbcCD endo/exonuclease complex

Combined ATPase/endo/ 3-prime exonuclease complex which both senses and removes blocked DNA ends. The hydrolysis of ATP enables the complex to cleave DNA 15–25 base pairs away from diverse blocks through endonuclease activity. Displays a preference for hairpin secondary structures in DNA which it cleaves close to the unpaired tip. SbcCD can also cleave 4-strand cruciforms and can open hairpin-capped ends. Cleaves at secondary structures formed by inverted repeats, or palindromic DNA sequences, producing double-strand breaks. The complex is also required to repair breaks made by restriction endonuclease activity and its exonuclease activity may process the ends of broken chromosomes. May bind and coordinate the two ends of broken DNA molecules to assist in their repair and may remove covalently attached or tightly bound proteins that interfere with end processing.

Properties: In the resting state, sbcD’s nuclease is blocked by ATP-Rad50, and the sbcC coiled coils appear flexible. Upon DNA binding, the two coiled coils zip up into a rod and, together with the sbcC nucleotide-binding domains, form a clamp around dsDNA. sbcD moves to the side of sbcC, binds the DNA end, and assembles a DNA cutting channel for the nuclease reactions.

Gene Ontology: 3'-5'-exodeoxyribonuclease activity (GO:0008296); ATP binding (GO:0005524); DNA repair complex (GO:1990391); DNA recombination (GO:0006310); DNA hairpin binding (GO:0032448); double-stranded DNA endodeoxyribonuclease activity (GO:1990238); DNA repair (GO:0006281)